2-Mercaptobenzothiazole: biotransformation pathway (enviPath, EAWAG-BBD)

2-Mercaptobenzothiazole (MBT) is used primarily as a vulcanization accelerator in the production of rubber, although it is also used to inhibit the corrosion of copper in water and as an ingredient in cutting oils and petroleum products ([http://www.ncbi.nlm.nih.gov/pubmed/15941012|Whittaker et al., 2004], [http://www.ncbi.nlm.nih.gov/pubmed/9726870|De Wever et al., 1998]). The manufacture of MBT produces wastewaters with high levels of MBT and its derivatives, and these compounds can also be released into water by factories using MBT and by leaching from MBT-containing products, particularly rubber ([http://www.ncbi.nlm.nih.gov/pubmed/9726870|De Wever et al., 1998]). Many other industries also use benzothiazoles, which in some cases degrade to MBT. For example, MBT is a degradation product of a fungicide widely used in the leather and lumber industries, 2-(thiocyanomethylthio)benzothiazole (Reemtsma, Fiehn, Kalnowski, and Jekel (1995) Environ Sci Technol 29:478-485). MBT and some of its degradation products are known to be toxic to humans and other organisms ([http://www.ncbi.nlm.nih.gov/pubmed/15941012|Whittaker et al., 2004], [http://www.ncbi.nlm.nih.gov/pubmed/15750776|Nawrocki et al., 2005]). Both laboratory and epidemiological studies suggest that MBT acts as a carcinogen in mammals ([http://www.ncbi.nlm.nih.gov/pubmed/15941012|Whittaker et al., 2004]). It also has toxic effects on many bacteria, and its presence inhibits biodegradation of other compounds, including some of its own degradation products ([http://www.ncbi.nlm.nih.gov/pubmed/7765737|De Wever et al., 1994], [http://www.ncbi.nlm.nih.gov/pubmed/11778869|De Wever et al., 2001]). MBT is very resistant to biodegradation, and many of its degradation products are also recalcitrant. [http://www.ncbi.nlm.nih.gov/pubmed/11778869|De Wever et al. (2001)] review many of the biotransformations of MBT and other 2-substituted benzothiazoles (shown on the right below; most of the enzymes are postulated). Many bacteria, including strains belonging to Corynebacterium, Pseudomonas, and Escherichia coli, are capable of methylating the thiol group to produce 2-methylthiobenzothiazole (MTBT) ([http://www.ncbi.nlm.nih.gov/pubmed/3662509|Drotar et al., 1987]). MTBT is usually not degraded further, although Reemtsma et al. (1995) report a minor reaction producing 2-(methylsulfinyl)benzothiazole from MTBT, and [http://www.ncbi.nlm.nih.gov/pubmed/6616091|Liu et al. (1983)] describe a culture that can degrade MTBT. De Wever (1995) describes the conversion of MBT to 2,2`-dithio-bis-benzothiazole (DM), benzothiazole-2-sulphonate (BTSO3), a recalcitrant red dye stuff, and recalcitrant polar compounds, as well as the partial mineralization of MBT (De Wever (1995) PhD Thesis, Faculty of Agricultural and Applied Biological Sciences, Katholieke Universiteit Leuven). Reemtsma et al. (1995) also report a very minor reaction producing benzothiazole (BT) from MBT. (This reaction is poorly characterized and thus is only balanced provisionally here.) Of these products, DM is resistant to further degradation, although [http://www.ncbi.nlm.nih.gov/pubmed/8863435|Dufresne et al. (1996)] describe an acidophylic Sulfobacillus disulfidooxidans sp. that can degrade it. BT is readily degraded, and a Rhodococcus erythropolis strain capable of mineralizing BTSO3 has been isolated ([http://www.ncbi.nlm.nih.gov/pubmed/9726870|De Wever et al., 1998]). The degradation pathways for these two metabolites appear to be similar and may share enzymatic machinery. Rhodococcus erythropolis BTSO31 converts both compounds to 2-hydroxybenzothiazole (OBT), which is then further hydroxylated to form 2,6-dihydroxybenzothiazole ([http://www.ncbi.nlm.nih.gov/pubmed/9726870|De Wever et al., 1998], [http://www.ncbi.nlm.nih.gov/pubmed/11282584|Besse et al., 2001]). While most of these conversions require the presence of oxygen, the conversion of BTSO3 to OBT can also be carried out under anaerobic conditions ([http://www.ncbi.nlm.nih.gov/pubmed/9726870|De Wever et al., 1998]). A similar pathway for BT degradation has been observed in Rhodococcus rhodochrous OBT18 ([http://www.ncbi.nlm.nih.gov/pubmed/9726870|De Wever et al., 1998], [http://www.ncbi.nlm.nih.gov/pubmed/11282584|Besse et al., 2001]) and Rhodococcus pyridinovorans PA ([http://www.ncbi.nlm.nih.gov/pubmed/12450835|Haroune et al., 2002]). The latter species uses a catechol 1,2-dioxygenase to open the benzene ring. Another pathway for MBT degradation has been described (shown on the left below; enzymes are postulated) ([http://www.ncbi.nlm.nih.gov/pubmed/15466583|Haroune et al., 2004]). Rhodococcus rhodochrous OBT18 converts MBT into two metabolites, a cis-dihydrodiol derivative and a hydroxylated form, both of which are then converted to a diacid MBT derivative and further mineralized. Under the laboratory conditions used in this study, this pathway completely mineralized 30 percent of MBT.